BNA1 (SGD:S000003786)
Organism: Saccharomyces cerevisiae S288C
Type: Gene Ontology causal activity model

Annotated activities:
- BNA1 has 3-hydroxyanthranilate 3,4-dioxygenase activity [mutant phenotype: PMID 9539135]
- BNA1 acts in 'de novo' NAD+ biosynthetic process from L-aspartate [genetic interaction: PMID 12062417]
Other statements:
- BNA1 (located in cytoplasm) [direct assay: PMID 11901108]